Possible Homo sapiens genes, matched automatically to the figure's text: VAV2, SRC, RAC1, PAK1, RHOA

Caption: Schematic representation of the Vav2–Rac1-dependent pathway promoting blood vessel vasodilatation (red color). The previously known signaling elements of the NO signaling route in vSMCs are shown in black. The vasoconstriction pathway is shown in brown. Activation steps are indicated by arrows. Inhibitory steps are indicated by blunted lines. See further details in main text. Abbreviations used are: sGC, soluble guanylate cyclase; cGKI, cGMP–dependent protein kinase type I; GMP, guanosine monophosphate; MLCK, MLC20 kinase. The rest of the abbreviations have already been described in the main text.
Paper: New Functions of Vav Family Proteins in Cardiovascular Biology, Skeletal Muscle, and the Nervous System. Sonia Rodríguez-Fdez, et al. Biology (Basel). 2021 Sep;10(9):857. PMC8472352, F2
Pathway figure: New Functions of Vav Family Proteins in Cardiovascular Biology, Skeletal Muscle, and the Nervous System
